Luteinizing hormone receptor antagonism leading to reproductive dysfunction
Adverse outcome pathway 309, AOP-Wiki. Short name: Luteinizing hormone receptor antagonism

Abstract:
This AOP is designed to detect changes in cumulative fecundity and egg production resulted from the inhibition of LHR by its antagonisms. Alteration of fecundity and ovulation in fish is the critical endpoint for reproductive toxicity caused by endocrine disrupting chemicals. This endpoint is essential and useful for screening of the potential endocrine disrupting chemicals and/or risk assessment. Therefore, this AOP can be applied to the prediction of reproductive toxicity caused by the inhibition of LHR.

Events in order:
1. Molecular initiating event: Antagonism,LH receptor [molecular level]
2. Key event: Reduction, Progesterone synthesis [cellular level]
3. Key event: Decreased, Progesterone levels [tissue level]
4. Key event: Reduction, progesterone uptake, decresed maturation [cellular level]
5. Key event: Impaired ovulation [organ level]
6. Key event: Decrease of egg production and cummulative fecundity [individual level]
7. Adverse outcome: Decline, Population trajectory [population level]

Causal links:
- Antagonism,LH receptor leads to Reduction, Progesterone synthesis (adjacent, evidence moderate, quantitative understanding moderate)
- Reduction, Progesterone synthesis leads to Decreased, Progesterone levels (adjacent, evidence high, quantitative understanding moderate)
- Decreased, Progesterone levels leads to Reduction, progesterone uptake, decresed maturation (adjacent, evidence high, quantitative understanding moderate)
- Reduction, progesterone uptake, decresed maturation leads to Impaired ovulation (adjacent, evidence high, quantitative understanding high)
- Impaired ovulation leads to Decrease of egg production and cummulative fecundity (adjacent, evidence high, quantitative understanding moderate)
- Decrease of egg production and cummulative fecundity leads to Decline, Population trajectory (adjacent, evidence high, quantitative understanding high)

Prototypical stressors: Progesterone,estrogen,melatonin,Letrozole; glucocorticoids; Cetrorelix (CAS 120287-85-6); Interleukin-6 (CAS 308067-66-5)

Taxa (evidence): fish (moderate)
Life stages: 3 to < 6 months
Sex: Female (high)

Background:
This AOP describes an adverse outcome that results from the Luteinizing hormone (LH) receptor antagonism leading to reproductive dysfunction in female fish. Luteinizing hormone (LH) is glycoprotein hormones, called gonadotropins, that control gonadal functions. Gonadotropins exert their action through gonadotropin receptors, the LH receptor. In many species, LHR is primarily expressed in reproductive organs and function coordinately to control steroidogenesis and ovulation. It is well known that in teleosts, LHR is expressed primarily in the theca and granulosa cells of preovulatory ovarian follicles. LH regulates the expression of a variety of genes essential for ovulation, such as genes that code for steroidogenic enzymes (CYP11A1) which convert from cholesterol to pregnelone resulting the synthesis of progesterone. It is well organized that the luteinizing hormone triggers ovulation through progesterone binding to the progesterone receptor. The nuclear progesterone receptor, which is a member of the nuclear receptor transcription factor superfamily, has been suggested as an essential factor for LH-dependent ovulation in fish. In conclusion, LHR inhibition leads to a reduction of the synthesis of Progesterone, which is indispensable for ovulation and fertility in fish.
Acknowledgements: This research was supported by the National Research Council of Science & Technology(NST) grant by the Korea government (MSIP) (No. CAP-17-01-KIST Europe)

Overall assessment:
To do | Expected duration
Building the AOP frame | Development of KEs | 3 month
Production of experimental data | 18 month
Overall assessment of the AOP | Biological domain of applicability | 3 month
Essentiality of all KEs | 3 month
Evidence supporting all KERs | 5 month
Quantitative WoE considerations | 5 month
Quantitative understanding for each KER | 6 month

References:
- Control of ovulation in mice by progesterone receptor-regulated gene networks Molecular Human Reproduction, Vol.15, No.12 pp. 821–828, 2009
- Peroxisome Proliferator-Activated Receptor γ Is a Target of Progesterone Regulation in the Preovulatory Follicles and Controls Ovulation in Mice MOLECULAR AND CELLULAR BIOLOGY, Mar. 2008, p. 1770–178
- Discovery of BAY-298 and BAY-899: Tetrahydro-1,6-naphthyridine-Based, Potent, and Selective Antagonists of the Luteinizing Hormone Receptor Which Reduce Sex Hormone Levels in Vivo J. Med. Chem. 2019, 62, 22, 10321-10341
- Control of ovulation in mice by progesterone receptor-regulated gene networks Molecular Human Reproduction, Vol.15, No.12 pp. 821–828, 2009
- Peroxisome Proliferator-Activated Receptor γ Is a Target of Progesterone Regulation in the Preovulatory Follicles and Controls Ovulation in Mice MOLECULAR AND CELLULAR BIOLOGY, Mar. 2008, p. 1770–178
- A new biological marker candidate in female reproductive system diseases: Matrix metalloproteinase with thrombospondin motifs (ADAMTS) Journal of the Turkish German Gynecology Association 15(4):250-1
- Perspectives on fish gonadotropins and their receptors. Gen Comp Endocrinol 165: 412–437
- Structural aspects of luteinizing hormone action. In: Ascoli M editor. Luteinizing hormone action and receptors. Boca Raton, Florida: CRC Press. 173–198.
- Hormones of the adenohypophesis. The gonadotropins and thyrotropin (and related placental hormones). In: The Biochemistry of the Polypeptide Hormones. New York: John Wiley and Sons. 147–183.
- Regulation of oocyte maturation in fish. Develop Growth Differ 50: 195–219.
- Regulation of fish gonadotropins. Int Rev Cytol 225: 131–185.
- Novel pathways in gonadotropin receptor signaling and biased agonism. Rev Endocr Metab Disord 12: 259–27
- Regulation of oocyte maturation in fish. In: Sherwood NM, Hew CL, editors. Fish physiology. New York: Academic Press. 393–439.
- Gene knockout of nuclear progesterone receptor provides insights into the regulation of ovulation by Lsignaling in zebrafish. Sci. Rep. 6, 28545–28545
- Perspectives on fish gonadotropins and their receptors. Gen Comp Endocrinol 165: 412–437
- Structural aspects of luteinizing hormone action. In: Ascoli M editor. Luteinizing hormone action and receptors. Boca Raton, Florida: CRC Press. 173–198.
- Hormones of the adenohypophesis. The gonadotropins and thyrotropin (and related placental hormones). In: The Biochemistry of the Polypeptide Hormones. New York: John Wiley and Sons. 147–183.
- Regulation of oocyte maturation in fish. Develop Growth Differ 50: 195–219.
- Regulation of fish gonadotropins. Int Rev Cytol 225: 131–185.
- Novel pathways in gonadotropin receptor signaling and biased agonism. Rev Endocr Metab Disord 12: 259–27
- Regulation of oocyte maturation in fish. In: Sherwood NM, Hew CL, editors. Fish physiology. New York: Academic Press. 393–439.
- Gene knockout of nuclear progesterone receptor provides insights into the regulation of ovulation by Lsignaling in zebrafish. Sci. Rep. 6, 28545–28545